Organism: Homo sapiens

Regulation collected from pathway and interaction resources:
- E2F4 (Transcription factor E2F4) regulates transcription of [this gene product] [HTRIdb; PMID 17531812]

Intercellular roles and location: adhesion, cell surface, extracellular, matrix adhesion, plasma membrane transmembrane, receptor, transmembrane

Target: ADGRG4
Identifier: Q8IZF6
Protein name: Adhesion G protein-coupled receptor G4